MNXR186850: reaction in the MetaNetX namespace

Reaction: Glycyl-glycyl-carrier-proteins (MNXM1091382) + diphosphate (MNXM11) + AMP (MNXM728294) = glycine (MNXM29) + ATP (MNXM3) + ACP (MNXM740696)
Not balanced or not checked.
Compounds:
- Glycyl-glycyl-carrier-proteins (MNXM1091382; seedM:cpd36310), C16H30N4O9PS*2, charge 1, SMILES [*][NH2+][C@@H](COP(=O)([O-])OCC(C)(C)[C@@H](O)C(=O)NCCC(=O)NCCSC(=O)C[NH3+])C([*])=O
- diphosphate (MNXM11; chebi:33019), HO7P2, charge -3, SMILES [H]OP(=O)([O-])OP(=O)([O-])[O-]
- AMP (MNXM728294; chebi:456215), C10H12N5O7P, charge -2, SMILES NC1=NC=NC2=C1N=CN2[C@@H]1O[C@H](COP(=O)([O-])[O-])[C@@H](O)[C@H]1O
- glycine (MNXM29; chebi:57305), C2H5NO2, charge 0, SMILES [NH3+]CC(=O)[O-]
- ATP (MNXM3; chebi:30616), C10H12N5O13P3, charge -4, SMILES NC1=NC=NC2=C1N=CN2[C@@H]1O[C@H](COP(=O)([O-])OP(=O)([O-])OP(=O)([O-])[O-])[C@@H](O)[C@H]1O
- ACP (MNXM740696; seedM:cpd11493)

The same reaction in each source database:
- ModelSEED rxn46389: ATP + Glycine + ACP = PPi + AMP + Glycyl-glycyl-carrier-proteins
